glycophorin B
KEGG ortholog K20925
Symbol: GYPB, CD235b

Pathways:
  Malaria (map05144)

Diseases:
  Malaria (H00361)

Functional classification:
  KEGG Orthology (KO) > Brite Hierarchies > Protein families: signaling and cellular processes > CD molecules
  CD molecules > Proteins

Genes in model organisms:
  Homo sapiens (human): GYPB

References:
  Siebert PD and Fukuda M. Molecular cloning of a human glycophorin B cDNA: nucleotide sequence and genomic relationship to glycophorin A. Proc Natl Acad Sci U S A 84:6735-9 (1987) PMID:3477806
